Aflatoxin B1
Phasianidae, Comparative Toxicogenomics Database, MeSH D016604

Interactions in context:
- Butylated Hydroxytoluene inhibits the reaction [CYP1A protein affects the metabolism of Aflatoxin B1] (PMID 12659720)
- CYP1A protein results in increased activity of Aflatoxin B1 (PMID 12659720)
